Organism: Neurospora crassa (strain ATCC 24698 / 74-OR23-1A / CBS 708.71 / DSM 1257 / FGSC 987)

Member: Cellobionic acid phosphorylase, gene NCU09425, UniProt Q7S0S2, EC 2.4.1.321
  4-O-beta-D-glucopyranosyl-D-gluconate + phosphate = D-gluconate + alpha-D-glucose 1-phosphate [RHEA:11564] PMID:24055472
Member: Lytic polysaccharide monooxygenase NCU01050, gene gh61-4, UniProt Q1K8B6, EC 1.14.99.56
  [(1->4)-beta-D-glucosyl]n+m + reduced acceptor + O2 = 4-dehydro-beta-D-glucosyl-[(1->4)-beta-D-glucosyl]n-1 + [(1->4)-beta-D-glucosyl]m + acceptor + H2O. PMID:22004347, PMID:22188218, PMID:24350607, PMID:31431506
  Cofactors: Cu(2+)
  Regulation: Inhibited by increasing levels of ascorbic acid.
  Location: Secreted
  Function: Catalyzes the oxidative cleavage of glycosidic bonds in cellulosic substrates via a copper-dependent mechanism (PubMed:22004347, PubMed:22188218, PubMed:24350607, PubMed:31431506). In the presence of an exogenous reductant ascorbic acid, degrades phosphoric acid swollen cellulose (PASC) to cello-oligosaccharides and 4-ketoaldoses, the end products oxidized at the non-reducing end (PubMed:22004347, PubMed:22188218, PubMed:24350607). Somewhat active toward tamarind xyloglucan and konjac glucomannan, with improved activity with glucomannan in the presence of PASC (PubMed:31431506). H(2)O(2) is able to substitute for O(2) in reactions with PASC, xyloglucan and glucomannan (PubMed:31431506). Very weak activity on cellopentaose (PubMed:31431506). No activity with birchwood xylan or ivory nut mannan (PubMed:31431506). Disrupts plant cell wall polysaccharide substrates, such as recalcitrant crystalline cellulose (Probable).
  Evidence for the pathway: experimental (PMID:22004347, PMID:22188218, PMID:24350607, PMID:31431506)

Pathway: cellulose degradation (glycan metabolism) in Neurospora crassa (strain ATCC 24698 / 74-OR23-1A / CBS 708.71 / DSM 1257 / FGSC 987).
